Automatic matches of the figure's words to Homo sapiens gene names (unchecked): TGFB1, TGFB2, TGFB3, SMAD4, TGFBR3, SMAD2, TGFBR2, SMAD3, TGFBR1

Caption: Schematic diagram of the SMAD TGFβ signalling pathway in vascular cells.
Paper: Genetic Risk Factors Related to Coronary Artery Disease and Role of Transforming Growth Factor Beta 1 Polymorphisms. Damian Malinowski, et al. Genes (Basel). 2023 Jul;14(7):1425. PMC10379139, F2
Pathway figure: Genetic Risk Factors Related to Coronary Artery Disease and Role of Transforming Growth Factor Beta 1 Polymorphisms
